Reaction: NADH (MNXM10) + pyrrole-2-carboxylate (MNXM1590) + H(+) (MNXM1) + O2 (MNXM735438) = 5-hydroxypyrrole-2-carboxylate (MNXM1369815) + NAD(+) (MNXM8) + H2O (WATER)
Mass and charge balanced.
Compounds:
- NADH (MNXM10; chebi:57945), C21H27N7O14P2, charge -2, SMILES NC(=O)C1=CN([C@@H]2O[C@H](COP(=O)([O-])OP(=O)([O-])OC[C@H]3O[C@@H](N4C=NC5=C4N=CN=C5N)[C@H](O)[C@@H]3O)[C@@H](O)[C@H]2O)C=CC1
- pyrrole-2-carboxylate (MNXM1590; chebi:27660), C5H4NO2, charge -1, SMILES O=C([O-])C1=CC=CN1
- H(+) (MNXM1; mnx:PROTON), H, charge 1, SMILES [H+]
- O2 (MNXM735438; chebi:15379), O2, charge 0, SMILES O=O
- 5-hydroxypyrrole-2-carboxylate (MNXM1369815; chebi:62210), C5H4NO3, charge -1, SMILES O=C([O-])C1=CC=C(O)N1
- NAD(+) (MNXM8; chebi:57540), C21H26N7O14P2, charge -1, SMILES NC(=O)C1=CC=C[N+]([C@@H]2O[C@H](COP(=O)([O-])OP(=O)([O-])OC[C@H]3O[C@@H](N4C=NC5=C4N=CN=C5N)[C@H](O)[C@@H]3O)[C@@H](O)[C@H]2O)=C1
- H2O (WATER; mnx:WATER), H2O, charge 0, SMILES [H]O[H]

The same reaction in each source database:
- KEGG: Pyrrole-2-carboxylate + NADH + H+ + Oxygen <=> 5-Hydroxypyrrole-2-carboxylate + NAD+ + H2O
- MetaCyc: pyrrole-2-carboxylate + NADH + H+ + dioxygen => 5-hydroxypyrrole-2-carboxylate + NAD+ + H2O
- Rhea: pyrrole-2-carboxylate + NADH + O2 + H(+) = 5-hydroxypyrrole-2-carboxylate + NAD(+) + H2O

Names: pyrrole-2-carboxylate,NADH:oxygen oxidoreductase (5-hydroxylating); pyrrole-2-carboxylate monooxygenase
EC numbers: 1.14.13.130 (pyrrole-2-carboxylate monooxygenase)
Source identifiers: KEGG R09586, MetaCyc RXN-12222, Rhea 30351
MetaNetX MNXR196260
